Type: synthetic organic

Targets:
- colony stimulating factor 1 receptor [CSF1R] (inhibitor, inhibition; pIC50 7.6; human; PMID 26083478)
- fms related receptor tyrosine kinase 4 [FLT4] (inhibitor, inhibition; pIC50 6.2; human; PMID 26083478)
- mechanistic target of rapamycin kinase [MTOR] (inhibitor, inhibition, selective; pIC50 8.0; human; PMID 26083478)

Ligand: onatasertib